Regulator: LAMTOR3
Type: protein
Organism: Homo sapiens
Identifier: Q9UHA4
Protein name: Ragulator complex protein LAMTOR3

Targets:
LAMTOR3 up-regulates MAP2K1 by binding. PMID 15547943
LAMTOR3 up-regulates MAPK3 by binding. PMID 9733512
LAMTOR3 up-regulates MEK1/2 (protein family) by binding. PMID 15547943
LAMTOR3 is a component of LAMTOR (complex). PMID 20381137